dephospho-lipid IVA (Brucella) (cpd46991) in ModelSEED biochemistry

formula C68H129N4O18P, charge -2, mass 1321.757; SMILES CCCCCCCCCCCCC[C@@H](O)CC(=O)N[C@H]1[C@H](O)[C@@H](CO)O[C@@H](OC[C@H]2O[C@H](OP(=O)([O-])[O-])[C@H](NC(=O)C[C@H](O)CCCCCCCCC)[C@@H](NC(=O)C[C@H](O)CCCCCCCCCCCCC)[C@@H]2O)[C@@H]1NC(=O)C[C@H](O)CCCCCCCCC; InChIKey FKBCYVKSIAQQIP-QDORLFPLSA-L

MetaCyc CPD2B4Q-15

Formed in:
- UDP-2-N-[(3R)-3-hydroxydodecanoyl]-3-N-[(3R)-3-hydroxyhexanoyl]-alpha-3-amino-3-deoxy-D-glucosamine + lipid X (Brucella) <=> UDP + H+ + dephospho-lipid IVA (Brucella) (rxn59109)
Consumed in:
- ATP + dephospho-lipid IVA (Brucella) <=> ADP + H+ + lipid IVA (Brucella) (rxn60001)